Pathway figure: Anti-carcinogenic effects of exercise-conditioned human serum: evidence, relevance and opportunities
Paper: Anti-carcinogenic effects of exercise-conditioned human serum: evidence, relevance and opportunities. Richard S. Metcalfe, et al. Eur J Appl Physiol. 2021;121(8):2107-2124. PMC8260517, F2
Automatic matches of the figure's words to Homo sapiens gene names (unchecked): MTOR, LATS1, LATS2

Caption: Acute-exercise-conditioned serum inhibits signalling pathways involved in cell proliferation. Increased proliferation in cancer cells is underpinned by mutations in highly conserved signalling networks that are involved in cell growth and division. Exposure of cancer cells to acute-exercise-conditioned serum has been shown to alter phosphorylation of proteins in these signalling pathways in a way that reduces cell proliferation. For example, exercise-conditioned serum was shown to reduce phosphorylation of Akt, mTOR, p70s6k and Erk 1/2 in human lung cancer cells (22). In addition, post-exercise serum has been suggested to support the Hippo tumour suppressor pathway (which involves activation of MST and LATS1/2) by inhibiting YAP/TAZ in human breast cancer cells (18); although, further studies are required to determine this since similar results were not observed in other cancer cell types (e.g. colon cancer cells (18)). Figure adapted from Kurgen et al. (2017) and reproduced under an open access Creative Common CC BY license
